Caption: A condensed illustration of the main metabolic pathways in this study. Galactose is converted to glucose via the Leloir pathway, which requires ATP. Glucose is broken down to pyruvate with a net yield of ATP. Pyruvate proceeds into the Krebs cycle, producing ATP and reduced electron carriers for oxidative phosphorylation. Glutamine feeds into the Krebs cycle as α-ketoglutarate.
Paper: Metabolic regulation of collagen gel contraction by porcine aortic valvular interstitial cells. Peter I. Kamel, et al. J R Soc Interface. 2014 Dec 6;11(101):20140852. PMC4223906, F5
Pathway figure: A condensed illustration of the main metabolic pathways in this study
